# Glimepiride
KEGG compound C07669

## Properties
  Formula: C24H34N4O5S
  Exact mass: 490.2250
  Mol weight: 490.62

## Comment
  Same as: D00593

## Cross-references
  CAS: 93479-97-1
  PubChem: 9871
  ChEBI: 5383
  PDB-CCD: GMR[PDBj]
  NIKKAJI: J35.096F
